# SJ988497
Type: synthetic organic

Targets:
- Janus kinase 1 [JAK1] (binding; pKd 8.0; human; PMID 34110416)
- Janus kinase 2 [JAK2] (binding; pKd 9.5; human; PMID 34110416)
- Janus kinase 3 [JAK3] (binding; pKd 8.9; human; PMID 34110416)
- tyrosine kinase 2 [TYK2] (binding; pKd 9.3; human; PMID 34110416)